DTTP biosynthesis in Pseudoalteromonas translucida (strain TAC 125)

Class: Pyrimidine metabolism

Member: Thymidylate synthase, gene thyA (PSHAa0749), UniProt Q3IDN1, EC 2.1.1.45
  dUMP + (6R)-5,10-methylene-5,6,7,8-tetrahydrofolate = 7,8-dihydrofolate + dTMP [RHEA:12104]
  Location: Cytoplasm
  Evidence for the pathway: by sequence model
